Organism: Homo sapiens

Regulation collected from pathway and interaction resources:
1. E2F4 (Transcription factor E2F4) regulates transcription of [this gene product] [HTRIdb; PMID 17531812]
2. Small molecules without a cited paper, each acts on [this gene product]: 60750 [CancerDrugsDB]

Intercellular roles and location: ecm, extracellular, secreted

Target: GPX5
Identifier: O75715
Protein name: Epididymis-specific glutathione peroxidase-like protein